Drug: Telithromycin (JAN/USAN/INN)
KEGG drug D01078
Also called: Ketek (TN)

## Properties
  Formula: C43H65N5O10
  Exact mass: 811.4731
  Mol weight: 812.00

## Efficacy
  Antibacterial, Protein biosynthesis inhibitor

## Targets
  50S ribosomal subunit

## Pathways of the targets
  Ribosome (ko03010)

## Metabolism
  Enzyme: CYP3A, CYP2D6

## Interactions
  CYP inhibition: CYP3A, CYP2D6

## Class
  Antibacterial
  DG01551  Macrolide antibiotic
  Metabolizing enzyme substrate
  DG01644  CYP2D6 substrate
  DG01633  CYP3A/CYP3A4 substrate
  Metabolizing enzyme inhibitor
  DG01645  CYP2D6 inhibitor
  DG02852  CYP3A/CYP3A4 inhibitor

## Classification
  Anatomical Therapeutic Chemical (ATC) classification > J ANTIINFECTIVES FOR SYSTEMIC USE > J01 ANTIBACTERIALS FOR SYSTEMIC USE > J01F MACROLIDES, LINCOSAMIDES AND STREPTOGRAMINS > J01FA Macrolides > J01FA15 Telithromycin
  Drug groups > Antibacterial > DG01551  Macrolide antibiotic
  Drug groups > Metabolizing enzyme substrate > DG01644  CYP2D6 substrate
  Drug groups > Metabolizing enzyme substrate > DG01633  CYP3A/CYP3A4 substrate
  Drug groups > Metabolizing enzyme inhibitor > DG01645  CYP2D6 inhibitor
  Drug groups > Metabolizing enzyme inhibitor > DG02852  CYP3A/CYP3A4 inhibitor
  Antimicrobials > Antibacterials > Protein biosynthesis inhibitor > Macrolide
  Antimicrobials abbreviations > Antibacterials > Protein biosynthesis inhibitor > Macrolide
  New drug approvals in the USA [br08319.html] > New molecular entities and new therapeutic biological products
  New drug approvals in Europe [br08329.html] > European public assessment reports (EPAR) authorised medicine
  New drug approvals in Japan [br08318.html] > Drugs with new active ingredients
  New drug approvals in the USA, Europe and Japan [br08328.html] > Approval dates by FDA, EMA and PMDA
  Drug metabolizing enzymes and transporters [br08309.html] > Drug metabolizing enzymes

## Comment
  Same as: C12009
  ATC code: J01FA15

## Cross-references
  CAS: 191114-48-4
  PubChem: 7848141
  ChEBI: 29688
  LigandBox: D01078
  J-GLOBAL: J982.785D
